# LAMTOR4
Organism: Homo sapiens
Identifier: Q0VGL1
Protein name: Ragulator complex protein LAMTOR4

Regulation collected from pathway and interaction resources:
- PRKACA (cAMP-dependent protein kinase catalytic subunit alpha) acts on LAMTOR4 [PhosphoSite; PMID 31314152]
- Phosphorylation at Ser67 by PRKACA [PhosphoSite]
- Binding partners, no direction known: LAMTOR1 [HINT, IntAct; PMID 22980980, 25561175, 28935770, 29107538, 29123114, 29158492, 29285400, 31601708, 31672913, 31704029, 32868926, 33961781, 35338845, 36103527, 36697823, 37398436]; LAMTOR5 [HINT, HuRI, IntAct, Lit-BM-17; PMID 25561175, 28935770, 29107538, 29123114, 29158492, 29285400, 31314152, 31601708, 31672913, 31704029, 32868926, 33961781, 35338845, 36103527, 36697823, 22980980, 23414517, 25416956, 32296183]; RPTOR [HINT, Lit-BM-17; PMID 25561175, 33961781, 22980980]; SLC38A9 [HINT, IntAct; PMID 25561175, 25567906, 33961781]

Intercellular roles and location: intracellular